Pathway figure: Current Status, Opportunities, and Challenges of Exosomes in Oral Cancer Diagnosis and Treatment
Paper: Current Status, Opportunities, and Challenges of Exosomes in Oral Cancer Diagnosis and Treatment. Hongyu Liu, et al. Int J Nanomedicine. 2022;17:2679-2705. PMC9208818, F3
Automatic matches of the figure's words to Homo sapiens gene names (unchecked): COL10A1, THBS1, CMTM6, TAM, IL33, EGF, EGFR

Caption: Summary of exosomes as potential targets for oral cancer therapy. (A) Chemotherapeutic resistance and sensitivity: ① THP-1 and PHM-derived exosomes reduce the susceptibility of oral squamous cell carcinoma (OSCC) OSCC cells to chemotherapeutics via the activation of the AKT/GSK 3β signalling pathway.② Exosomes produced from cisplatin-resistant OSCC cells transmit miR-21 to OSCC parent cells to induce cisplatin resistance. ③ normal tongue epithelial cells transfer exosomal miR-200c to HSC-3DR cells and combine with TUBB3 and PPP2R1B to increase the sensitivity of HSC-3DR cells to docetaxel. (B) Angiogenesis: ④ Exosomal miR-221 promotes the angiogenesis and migration of human umbilical vein endothelial cells by negatively regulating PIK3R1. ⑤ Additionally, the expression of exosomal miR-210-3p and ephrinA3 can be upregulated by the PI3K/AKT pathway to promote oral cancer angiogenesis. (C) Modulation of immune responses: ⑥ Oral carcinoma-derived exosome NAP1 increases the cytotoxicity of natural killer (NK) cells through the IRF-3 pathway and enhances the tumour suppressive function of NK cells. ⑦ However, OSCC cell-derived exosomes can induce the polarization or transformation of macrophages to the M1- or M2-like phenotype by activating related pathway signals, increasing the invasion and proliferation of OSCC. ⑧ Exosomal PD-L1 in the plasma of patients with oral cancer can drive immunosuppression and contribute to immune escape of oral cancer cells. (D) Proliferation and migration: ⑨ OSCC cells secrete many epidermal growth factor receptor (EGFR)-expressing exosomes in response to EGF stimulation. Subsequently, EGFR-rich exosomes can enter epithelial cells and promote epithelial–mesenchymal transformation, thereby promoting the invasion and migration of OSCC. ⑩ Activation of lnc-CAF by IL-33 can induce OSCC cell proliferation. ⑪ OSCC-derived exosomes are absorbed by OSCC cells and considerably boost the invasion, propagation, and transplantation of OSCC by activating the JNK-1/2, PI3K/Akt and MAPK/ERK pathways.⑫ Exosomal miR-6887-5p inhibits tumour growth and OSCC cell colony formation.⑬ Exosomal miR-1294 can suppress the growth of OSCC cells by regulating the c-Myc pathway.⑭ HBMSC-derived exosomal miR-101-3p can suppress the invasion, propagation, and transplantation of oral cancer cells by downregulating COL10A1, thus inhibiting the progression of oral cancer. In conclusion, exosomal miR-21, miR-200c, miR-221, miR-210-3p, NAP1, THBS1, miR-23a-3p, CMTM6, miR-29a-3p, PD-L1, EGFR, lnc-CAF, miR-6887-5p, miR-1294, miR-101-3p, OSCC-derived exosomes and macrophage-derived exosomes are potential targets for oral cancer treatment.
